YhcF regulon
Moorella thermoacetica ATCC 39073, RegPrecise 3

Biological process: Metabolite transport; Multidrug efflux; Multidrug resistance
Regulator family: GntR/Others
Regulator locus tag: Moth_1175
Regulog: YhcF - Thermoanaerobacterales
Regulator type: Transcription factor
Size: 3 genes in 1 operons
Method: comparative genomics reconstruction; positions are relative to the first gene's start codon

Regulated operons:
Operon yhcF-yhcG-yhcI
  Site: AGTGCACTATTGCAATAGTGCACT at -56 (score 5)
  yhcF (Moth_1175): Transcriptional regulator, GntR family
  yhcG (Moth_1174): ABC-type multidrug transport system, ATPase component
  yhcI (Moth_1173): ABC-type multidrug transport system, permease component
